Text mining of the figure suggests these Homo sapiens genes: GAL, MAG, PC, TG, FAS

Caption: Transcriptional profiling of enzymes involved in type II fatty acid synthesis (FASII), glycerolipid synthesis in plastid (GLSp) and cytosol glycolysis (GLSc), and beta-oxidation. (A) A schematic drawing of the FASII, GLSp, GLSc, and beta-oxidation. Metabolites whose level increase or decrease is shown in red and green, respectively. Significant (level change > 1.5-fold, p-value < 0.05) and moderate (level change > 10%) changes are indicated by fill and border, respectively. Left and right portions present the change upon phosphate depletion (PD/PR) and phosphate restoration (PDR/PD), respectively. The display is identical to A. (B) Transcriptional response of enzymes involved in FASII. The display is identical to B. (C) Transcriptional response of enzymes involved in GLSp. The display is identical to B. (D) Transcriptional response of enzymes involved in beta-oxidation. The display is identical to B. (E) Transcriptional response of enzymes involved in GLSc. The display is identical to B. (F) Level change of metabolites involved in the GLSp. It is synthesized through the “prokaryotic” pathway. (G) Level change of metabolites involved in the GLSc. It is synthesized through the “eukaryotic” pathway.
Paper: Phosphorus-Induced Lipid Class Alteration Revealed by Lipidomic and Transcriptomic Profiling in Oleaginous Microalga Nannochloropsis sp. PJ12. Jibei Liang, et al. Mar Drugs. 2019 Sep;17(9):519. PMC6780086, Figure 6
Pathway figure: Transcriptional profiling of enzymes involved in type II fatty acid synthesis (FASII), glycerolipid synthesis in plastid (GLSp) and cytosol glycolysis (GLSc), and beta-oxidation
